propanal + NADP(+) = acrolein + NADPH + H(+)
Rhea reaction RHEA:64716

Left side:
- propanal: CHEBI:17153; formula C3H6O, charge 0; SMILES CCC=O
- NADP(+) [NADP(3−)]: CHEBI:58349; formula C21H25N7O17P3, charge -3; SMILES NC(=O)c1ccc[n+]([C@@H]2O[C@H](COP(=O)([O-])OP(=O)([O-])OC[C@H]3O[C@@H](n4cnc5c(N)ncnc54)[C@H](OP(=O)([O-])[O-])[C@@H]3O)[C@@H](O)[C@H]2O)c1
Right side:
- acrolein: CHEBI:15368; formula C3H4O, charge 0; SMILES C=CC=O
- NADPH [NADPH(4−)]: CHEBI:57783; formula C21H26N7O17P3, charge -4; SMILES NC(=O)C1=CN([C@@H]2O[C@H](COP(=O)([O-])OP(=O)([O-])OC[C@H]3O[C@@H](n4cnc5c(N)ncnc54)[C@H](OP(=O)([O-])[O-])[C@@H]3O)[C@@H](O)[C@H]2O)C=CC1
- H(+) [hydron]: CHEBI:15378; formula H, charge 1; SMILES [H+]
Reaction SMILES (left to right): [H]C(=O)CC.NC(=O)C1=CC=C[N+]([C@@H]2O[C@H](COP(=O)([O-])OP(=O)([O-])OC[C@H]3O[C@@H](N4C=NC5=C4N=CN=C5N)[C@H](OP(=O)([O-])[O-])[C@@H]3O)[C@@H](O)[C@H]2O)=C1>>[H]C(=C)C([H])=O.NC(=O)C1=CN([C@@H]2O[C@H](COP(=O)([O-])OP(=O)([O-])OC[C@H]3O[C@@H](N4C=NC5=C4N=CN=C5N)[C@H](OP(=O)([O-])[O-])[C@@H]3O)[C@@H](O)[C@H]2O)C=CC1.[H+]
Status: approved, chemically balanced.
Gene Ontology function: GO:0102232 acrolein reductase activity
Cross-references: MetaCyc RXN-12281
Comment: Reaction catalyzed by AOR (alkenal/one oxidoreductase)

Enzymes curated in Swiss-Prot (2 proteins, 2 organisms):
- Arabidopsis thaliana (Mouse-ear cress): AOR, NADPH-dependent alkenal/one oxidoreductase, chloroplastic (Q9ZUC1; physiological direction right-to-left; experimental; PMID:21169366)
- Cucumis sativus (Cucumber): ChlAOR, NADPH-dependent alkenal/one oxidoreductase, chloroplastic (A0A0A0KTQ0; physiological direction right-to-left; experimental; PMID:21169366)

Literature: PMID:21169366
